Poly-(R)-3-hydroxybutanoate biosynthesis in Allochromatium vinosum (strain ATCC 17899 / DSM 180 / NBRC 103801 / NCIMB 10441 / D) (Chromatium vinosum)

Class: Biopolymer metabolism

Member: Acetyl-CoA acetyltransferase, gene phaA (Alvin_0063), UniProt P45369, EC 2.3.1.9
  2 acetyl-CoA = acetoacetyl-CoA + CoA [RHEA:21036]
  Location: Cytoplasm
  Evidence for the pathway: experimental (PMID:1396692)
Member: Acetoacetyl-CoA reductase, gene phaB (Alvin_0066), UniProt P45375, EC 1.1.1.36
  a (3R)-3-hydroxyacyl-CoA + NADP(+) = a 3-oxoacyl-CoA + NADPH + H(+) [RHEA:22256]
  Location: Cytoplasm
Member: Poly(3-hydroxyalkanoate) polymerase subunit PhaC, gene phaC (Alvin_0061), UniProt P45370, EC 2.3.1.-
  (3R)-3-hydroxybutanoyl-CoA + [(3R)-hydroxybutanoate](n) = [(3R)-hydroxybutanoate](n+1) + CoA [RHEA:15405] PMID:7957260, PMID:9888824
  Location: Cytoplasm
Member: Poly(3-hydroxyalkanoate) polymerase subunit PhaE, gene phaE (Alvin_0062), UniProt P45372
  Location: Cytoplasm
  Function: Polymerizes D(-)-3-hydroxybutyryl-CoA to create polyhydroxybutyrate (PHB) which consists of thousands of hydroxybutyrate molecules linked end to end (PubMed:7957260). This subunit has no catalytic activity but enhances the activity of PhaC, the catalytic subunit, 100-fold (PubMed:9888824).
